Pathway figure: Advances in the Role of Endothelial Cells in Cerebral Small Vessel Disease
Paper: Advances in the Role of Endothelial Cells in Cerebral Small Vessel Disease. Tao Bai, et al. Front Neurol. 2022;13:861714. PMC9035937, F4
Automatic matches of the figure's words to Homo sapiens gene names (unchecked): ICAM1, VEGFA, VCAM1

Caption: Physiological functions of Endocan. The yellow squares at the upper or lower edges represent ECs, which form vascular endothelium by tight junctions; the red hollow circles represent red blood cells; the light blue circles represent leukocytes; the yellow squares with black borders represent platelets. (1) Endocan regulates the interaction between ECs and leukocytes. (2) Endocan promotes the expression of vascular endothelial growth factor-A (VEGF-A) and enhances the binding of VEGF-A to its receptors. The activation of a VEGF signaling pathway contributes to the production of Endocan. (3) Endocan promotes the release of pro-inflammatory substances.
